Pathway: 1,4-dihydroxy-2-naphthoate biosynthesis
Organism: Crocosphaera subtropica (strain ATCC 51142 / BH68) (Cyanothece sp. (strain ATCC 51142))

Class: Quinol/quinone metabolism

Sub-pathway: 1,4-dihydroxy-2-naphthoate from chorismate
Step 2 of 7: 2-succinyl-5-enolpyruvyl-6-hydroxy-3-cyclohexene-1-carboxylate synthase, gene menD (cce_1865), UniProt B1WZR3, EC 2.2.1.9
  isochorismate + 2-oxoglutarate + H(+) = 5-enolpyruvoyl-6-hydroxy-2-succinyl-cyclohex-3-ene-1-carboxylate + CO2 [RHEA:25593]
  Cofactors: Mg(2+), Mn(2+), thiamine diphosphate
  Evidence for the pathway: by sequence model
Step 7 of 7: 1,4-dihydroxy-2-naphthoyl-CoA hydrolase, gene cce_1832, UniProt B1WZN0, EC 3.1.2.28
  1,4-dihydroxy-2-naphthoyl-CoA + H2O = 1,4-dihydroxy-2-naphthoate + CoA + H(+) [RHEA:26309]
  Evidence for the pathway: by sequence model
